Secologanin (cpd01275) in ModelSEED biochemistry

formula C17H24O10, charge 0, mass 388.0; SMILES C=C[C@H]1[C@H](O[C@@H]2O[C@H](CO)[C@@H](O)[C@H](O)[C@H]2O)OC=C(C(=O)OC)[C@H]1CC=O; InChIKey CSKKDSFETGLMSB-NRZPKYKESA-N

Synonyms: (-)-Secologanin; (-)-secologanin; 3-Ethenyl-2-(beta-D-glucopyranosyloxy)-3,4-dihydro-4-(2-oxoethyl)-2H-pyran-5-carboxylic acid, methyl ester; METHYL (2S,3R,4S)-2-(BETA-D-GLUCOPYRANOSYLOXY)-4-(2-OXOETHYL)-3-VINYL-3,4-DIHYDRO-2H-PYRAN-5-CARBOXYLATE; methyl (2S,3R,4S)-3-ethenyl-2-(beta-D-glucopyranosyloxy)-4-(2-oxoethyl)-3,4-dihydro-2H-pyran-5-carboxylate; methyl (2S,3R,4S)-4-(formylmethyl)-2-(beta-D-glucopyranosyloxy)-3,4-dihydro-3-vinyl-2H-pyran-5-carboxylate

KEGG C01852; MetaCyc SECOLOGANIN-CPD; ChEBI 18002

Formed in:
- NADPH + O2 + H+ + Loganin => 2 H2O + NADP + Secologanin (rxn02536, EC 1.3.3.9)
- S-Adenosyl-L-methionine + Secologanate <=> S-Adenosyl-homocysteine + Secologanin (rxn04067, EC 2.1.1.50)
- Gentiopicrin => Secologanin (rxn12143)
- O2 + Loganin + Reduced flavin <=> 2 H2O + H+ + Secologanin + Flavin (rxn43997)
- O2 + Loganin + reduced [NADPH--hemoprotein reductase] <=> 2 H2O + H+ + Secologanin + oxidized [NADPH--hemoprotein reductase] (rxn49359)
Consumed in:
- Tryptamine + Secologanin => H2O + Strictosidine (rxn02655, EC 4.3.3.2)
- Secologanin + Dopamine => H2O + Deacetylipecoside (rxn04006, EC 4.3.3.4)
- Secologanin + Dopamine => H2O + Deacetylisoipecoside (rxn04007, EC 4.3.3.3)